Gpr135
Organism: Mus musculus
Protein name: G protein-coupled receptor 135

Ligands in cell-cell communication lists:
Kng1 (Kininogen-1): listed by Cain 2020, LIANA mouse consensus, NicheNet v1, OmniPath ligrecextra; stimulation; PMID 14530218, 1374385
Kng2: listed by Baccin 2020, LIANA mouse consensus; secreted ligand; curators' verdict: not expressed; PMID 14530218, 1374385
A0A338P7D0: listed by OmniPath ligrecextra; stimulation; PMID 14530218, 1374385
Rln3 (Relaxin-3): listed by ConnectomeDB2025; inferred from the human pair; PMID 14522968